# JNJ-63576253
Type: synthetic organic

Targets:
Androgen receptor [AR] (antagonist; pIC50 7.3; human; PMID 33470111)
Androgen receptor [AR] (antagonist; pIC50 7.4; human; PMID 33470111)